Pathway figure: Tryptophan metabolites in depression: Modulation by gut microbiota
Paper: Tryptophan metabolites in depression: Modulation by gut microbiota. Iva Lukić, et al. Front Behav Neurosci. 2022;16:987697. PMC9510596, F1
Candidate Homo sapiens genes, from OCR of the figure and alias matching: AANAT, ASMT, KMO, KYNU

Caption: Schematic overview of tryptophan metabolic pathways in the host and its commensal bacteria. Black arrows represent host metabolism. Blue arrows represent microbial metabolism. Serotonin pathway – TPH, tryptophan hydroxylase; 5-HTP, 5-hydroxytryptophan; AAAD, aromatic amino acid decarboxylase; AANAT, aralkylamine N-acetyltransferase; ASMT, acetylserotonin O-methyltransferase; kynurenine pathway – IDO, indolamine 2,3-dioxygenase; TDO, tryptophan 2,3-dioxygenase; KAT, kynurenine aminotransferase; KYNA, kynurenine acid; KMO, kynurenine 3-monooxygenase; KYNU, kynureninase; 3-HK, 3-Hyroxykynurenine; 3-HAA, 3-hydroxyanthranilic acid; QUIN, quinolinic acid; NAD+, nicotinamide adenine dinucleotide; indole pathway: ARAT, aromatic amino acid aminotransferase; IAM, indole-3-acetamide; IAA, indole acetic acid; IAld, indole-3-aldehyde; TNA, tryptophanase; CYP450, cytochrom P450 enzymes; SULT, sulfotransferase; IS, indoxil-3-sulfate; TMO, tryptophan 2-monooxygenase; IPYA, indole-3-pyruvate; ILA, indole-3-lactic acid; IA, indole acrylic acid; IPA, indole-3-propionic acid.
